Automatic matches of the figure's words to Homo sapiens gene names (unchecked): ATF6, EIF2A, ASNS, ATF4

Caption: ER stress and UPR. Upper panel—the three transmembrane receptor proteins that are responsible for triggering UPR in cells experiencing ER stress. Lower panel—induction of asns transcription through the PERK/eIF2/ATF4 pathway. During UPR, PERK phosphorylates elf2α, which in turn elevates the translation of the transcription factor ATF4. ATF4 upregulates the transcription of several genes including that of asns.
Paper: Induction of endoplasmic reticulum stress and unfolded protein response constitutes a pathogenic strategy of group A streptococcus. Moshe Baruch, et al. Front Cell Infect Microbiol. 2014;4:105. PMC4120759, Figure 1
Pathway figure: ER stress and UPR
